Organism: Pseudomonas aeruginosa PAO1
Location: Unknown
General function: beta-ketoadipate pathway
Specific function: 3-oxoadipate enol-lactonase activity

Gene Ontology
Function: 3-oxoadipate enol-lactonase activity
Process: beta-ketoadipate pathway

Protein: probable hydrolase (PA0480)